Reaction: UDP-N-acetyl-D-galactosamine + G00180 <=> UDP + G00161
KEGG reaction R05934

## Equation
UDP-N-acetyl-D-galactosamine + G00180 <=> UDP + G00161

## Enzymes
- glucuronosyl-N-acetylgalactosaminyl-proteoglycan 4-beta-N-acetylgalactosaminyltransferase (EC 2.4.1.175)

## Orthologs
- chondroitin polymerizing factor (CHPF, K00747): human CHPF
- chondroitin sulfate synthase (CHSY, K13499): human CHSY1, CHSY3
- chondroitin synthase (fcbD, K13500)
